Relations of Homo sapiens CFAP20DC in Comparative Toxicogenomics Database, through Pathway Commons
Gene-to-gene relations here were derived automatically, often by joining two papers through a shared chemical. They need not mean that one gene acts on the other.

CFAP20DC has its expression controlled by NOG [PMID 27188386]; TGFB1 [PMID 30165855].
CFAP20DC is affected by 17beta-estradiol [PMID 30165855]; 2-palmitoylglycerol [PMID 37199045]; 3,4-dichloroaniline [PMID 24172598]; Aflatoxin B2 alpha [PMID 30157460]; N-Nitrosopyrrolidine [PMID 32234424]; O-methyleugenol [PMID 32234424]; belinostat [PMID 27188386]; benzo[a]pyrene [PMID 27901495]; bisphenol A [PMID 27685785]; butanal [PMID 26079696]; diuron [PMID 24172598]; dorsomorphin [PMID 27188386]; methylmercury chloride [PMID 28001369]; phenylmercury acetate [PMID 27188386]; trichostatin A [PMID 24935251, 27188386]; valproic acid [PMID 23179753, 24935251, 25979313, 26272509, 27188386, 37505509]; vorinostat [PMID 26272509, 27188386].